An overview of pharmacological activities of baicalin and its aglycone baicalein: New insights into molecular mechanisms and signaling pathways
An overview of pharmacological activities of baicalin and its aglycone baicalein: New insights into molecular mechanisms and signaling pathways . Zhihua Hu, et al. Iran J Basic Med Sci. 2022 Jan;25(1):14-26. PMC9118284, F3

Baicalin and baicalein triggered programmed cell death in cancer cells via releasing cytochrome-C from mitochondria in the intrinsic pathway. Baicalein activated the TNFR-associated death domain (TRADD) through the extrinsic pathway. In addition, baicalin or baicalein activated autophagy in cancer cells and intervened in the formation of autophagosomes in various steps. The pathways involved the inhibition of AKT/mTOR and activation of AMPK/ULK1

Candidate Homo sapiens genes, from OCR of the figure and alias matching: FADD, CASP3, CASP9, BAX, ATG7
